Organism: Homo sapiens
Source: TCDB, family

Members (3):
- SLC41A1, SLC41A2, SLC41A3

Category: Mg2+ Transporter-E (MgtE)